2-Amino-5-phosphopentanoic acid
KEGG compound C13734

Properties
Formula: C5H12NO5P
Exact mass: 197.0453
Mol weight: 197.1262

Cross-references
CAS: 76326-31-3
PubChem: 586323
ChEBI: 138644
NIKKAJI: J228.033G
